Pathway figure: Reaction Content Visualizer showing the reaction content in the biotin metabolism (KEGG) for several Corynebacteria simultaneously
Paper: Comparative Pathway Analyzer—a web server for comparative analysis, clustering and visualization of metabolic networks in multiple organisms. Sebastian Oehm, et al. Nucleic Acids Res. 2008 Jul 1;36(Web Server issue):W433-W437. PMC2447754, F1
